MNXR160569: Phosphatidylglycerol phosphate phosphatase (20:5(5Z,8Z,11Z,14Z,17Z)/16:0) chloroplast

Reaction: Phosphatidylglycerol(20:5(5Z,8Z,11Z,14Z,17Z)/16:0) (MNXM1093944) + phosphate (MNXM9) = Phosphatidylglycerophosphate(20:5(5Z,8Z,11Z,14Z,17Z)/16:0) (MNXM1093954) + H2O (WATER)
Not balanced or not checked.
Compounds:
- Phosphatidylglycerol(20:5(5Z,8Z,11Z,14Z,17Z)/16:0) (MNXM1093944; biggM:pg205n3160)
- phosphate (MNXM9; chebi:43474), HO4P, charge -2, SMILES [H]OP(=O)([O-])[O-]
- Phosphatidylglycerophosphate(20:5(5Z,8Z,11Z,14Z,17Z)/16:0) (MNXM1093954; biggM:pgp205n3160)
- H2O (WATER; mnx:WATER), H2O, charge 0, SMILES [H]O[H]

The same reaction in each source database:
- BiGG PGPP_EPA_PALM_h (Phosphatidylglycerol phosphate phosphatase (20:5(5Z,8Z,11Z,14Z,17Z)/16:0) chloroplast): Phosphate + Phosphatidylglycerol(20:5(5Z,8Z,11Z,14Z,17Z)/16:0) = H2O H2O + Phosphatidylglycerophosphate(20:5(5Z,8Z,11Z,14Z,17Z)/16:0)
